SynGO synapse annotation of Atp6v1a
GO-CAM causal activity model. Organism: Rattus norvegicus.
Rationale: This annotation is part of a systematic annotation of all synaptic vesicle V-ATPases. Rationale: The luminal V-ATPase is known to be present in the membrane of synaptic vesicles where it drives the import of neurotransmitter molecules via a range of antiporter protein complexes (PMID:28383767). The mammalian V-ATPases consists of a peripheral V1 domain and an integral V0 domain (PMID: 16524922). Two-step differential centrifugation and a high-affinity effector protein SidK was used to purify mammalian V-ATPase subunit homologs from synaptic vesicles of rat brain. SDS-PAGE was used to isolate V-ATPase subunits (Fig1B and S1A) and was subjected to mass spectrometry for subunit identification (Fig1C and S1B). Cryogenic Electron Microscopy was used to yield 3D atomic maps of the V-ATPase V1 (Fig 1D, 2A, S5 and S7) and V0 subunits (Fig3A) and demonstrates that ATP6V1A is part of the V1 domain of mammalian V-ATPase. - Based on the constructed 3D cryogenic electron microscopic model , the "extrinsic component of ... membrane" term was chosen.. Experimental description: Membranes enriched for synaptic vesicles were collected from adult Norwegian rat brains. SidK1-278-3xFLAG solution applied to agarose beads and centrifuged. The flow through was then subjected to SDS-PAGE, mass spectropmetry and cryoEM.

Annotated activities:
1. activity of Atp6v1a [cell fractionation, electron microscopy, mass spectrometry, qualitative western immunoblotting: PMID 32165585]
   occurs in: extrinsic component of synaptic vesicle membrane [PMID 32165585]

Gene products: Atp6v1a